MNXR180238: TR_met612_c_r

Reaction: campesterol [side 1] = campesterol [side 2]
Mass and charge balanced. Transport between compartments.
Compounds:
- campesterol (MNXM731577; chebi:28623), C28H48O, charge 0, SMILES CC(C)[C@H](C)CC[C@@H](C)[C@H]1CC[C@H]2[C@@H]3CC=C4C[C@@H](O)CC[C@]4(C)[C@H]3CC[C@]12C

The same reaction in each source database:
- ModelSEED rxn32942 (TR_met612_c_r): Campesterol [inside] = Campesterol [outside]
